Ortholog: photosystem P840 reaction center large subunit
KEGG ortholog K08940
Symbol: pscA

[Modules]
Anoxygenic photosystem I (M00598)

[Functional classification]
KEGG Orthology (KO) > Brite Hierarchies > Protein families: metabolism > Photosynthesis proteins
Photosynthesis proteins > Anoxygenic photosystem > Green sulfur bacteria - Photosystem I related [OT] > Reaction center
